(2E)-cerotenoyl-CoA (cpd24273) in ModelSEED biochemistry

formula C47H80N7O17P3S, charge -4, mass 1143.0; SMILES CCCCCCCCCCCCCCCCCCCCCCC/C=C/C(=O)SCCNC(=O)CCNC(=O)[C@H](O)C(C)(C)COP(=O)([O-])OP(=O)([O-])OC[C@H]1O[C@@H](n2cnc3c(N)ncnc32)[C@H](O)[C@@H]1OP(=O)([O-])[O-]; InChIKey GGUUXBBWTGIIGE-KESUDTCVSA-J

Synonyms: (2E)-hexacosenoyl-CoA; (E)-2-hexacosenoyl-CoA(4-); (E)-2-hexacosenoyl-coenzyme A(4-); 3'-phosphonatoadenosine 5'-{3-[(3R)-4-({3-[(2-{[(2E)-hexacos-2-enoyl]sulfanyl}ethyl)amino]-3-hydroxy-3-oxopropyl}amino)-2,2-dimethyl-4-oxobutyl] diphosphate}; trans-2,3-dihydro-cerotenoyl-CoA; trans-cerot-2-enoyl-CoA; trans-2-hexacosenoyl-coenzyme A(4-)

MetaCyc CPD-14283; ChEBI 74281

Formed in:
- (3R)-3-hydroxy-cerotoyl-CoA <=> H2O + (2E)-cerotenoyl-CoA (rxn22100, EC 4.2.1.-, 4.2.1.119)
- O2 + cerotoyl-CoA => H2O2 + (2E)-cerotenoyl-CoA (rxn35689, EC 1.3.3.6)
- H+ + cerotoyl-CoA + oxidized [electron-transfer flavoprotein] <=> Reduced electron-transferring flavoprotein + (2E)-cerotenoyl-CoA (rxn52577)
Consumed in:
- NADPH + H+ + (2E)-cerotenoyl-CoA => NADP + cerotoyl-CoA (rxn19047, EC 1.3.1.-)